Text mining of the figure suggests these Homo sapiens genes: PSMD11, PSMD6, PSMD2

Caption: BH4 modulates the nitrosation of key proteins in the Ubiquitin-Proteasome system. (A) Qiagen ingenuity pathways analysis (IPA) uncovers ‘protein ubiquitination’ and (B) the ‘26S Proteasome’ as the top pathway demonstrated to be altered in a BH4- and NO-dependent manner, with specific targets highlighted in Blue. (C) Specific NO targets (E2N, E2D3 and E2E1) within the E2 conjugating enzymes are illustrated in schematic form. (D) IPA analysis also suggests that BH4-dependent modification by NO is important to the function of the proteasome multi-catalytic complex (the 20S core and 19S regulatory particle), and all modified subunits are depicted in the schematic.
Paper: Tetrahydrobiopterin modulates ubiquitin conjugation to UBC13/UBE2N and proteasome activity by S-nitrosation. Jade Bailey, et al. Sci Rep. 2018;8:14310. PMC6156325, Figure 4
Pathway figure: BH4 modulates the nitrosation of key proteins in the Ubiquitin-Proteasome system
